MNXR113029: (2E,6E)-farnesyl-diphosphate diphosphate-lyase [(+)-alpha-barbatene-forming]

Reaction: diphosphate + (+)-alpha-barbatene = (2E,6E)-farnesyl diphosphate
Mass and charge balanced.
EC numbers: 4.2.3.69 ((+)-alpha-barbatene synthase)

The same reaction in each source database:
- KEGG R09614 ((2E,6E)-farnesyl-diphosphate diphosphate-lyase [(+)-alpha-barbatene-forming]): trans,trans-Farnesyl diphosphate <=> (+)-alpha-Barbatene + Diphosphate
- MetaCyc RXN-8417: (2E,6E)-farnesyl diphosphate => (+)-alpha-barbatene + diphosphate
- Rhea 29499: (2E,6E)-farnesyl diphosphate = (+)-alpha-barbatene + diphosphate
- ModelSEED rxn16456 ((2E,6E)-farnesyl-diphosphate diphosphate-lyase [(+)-alpha-barbatene-forming]; (+)-alpha-barbatene synthase; AtBS; R09614): Farnesyldiphosphate = PPi + H+ + (+)-alpha-Barbatene
